Automatic matches of the figure's words to Homo sapiens gene names (unchecked): HIF1A, AKT1, AKT2, AKT3, GSK3B, SNAI1, HDAC1, HDAC2, HDAC3, HDAC8, HYCC1

Caption: GSK-3β/Snail pathway is involved in the synergistic effect of BAY 87-2243 plus HDAC inhibitors. HDAC inhibitors can activate Snail and induce metastasis of HCC cells. BAY 87-2243, as a HIF-1α inhibitor, may reverse HDAC inhibitors-initiated metastasis in HCC cells via AKT/GSK-3β/Snail signaling pathway.
Paper: BAY 87-2243 sensitizes hepatocellular carcinoma Hep3B cells to histone deacetylase inhibitors treatment via GSK-3β activation. Yang-Ling Li, et al. Exp Ther Med. 2019 Jun;17(6):4547-4553. PMC6507497, F6
Pathway figure: GSK-3B/Snail pathway is involved in the synergistic effect of BAY 87-2243 plus HDAC inhibitors
